# Flavin Biosynthesis (SMP0001985, PW001971)

Organism: Escherichia coli
Category: Metabolite Pathway / Metabolic

## Description
The process of flavin biosynthesis starts with GTP being metabolized by interacting with 3 molecules of water through a GTP cyclohydrolase resulting in a release of formic acid, a pyrophosphate, two hydrog ions and 2,5-diamino-6-(5-phospho-D-ribosylamino)pyrimidin-4(3H)-one or 2,5-Diamino-6-hydroxy-4-(5-phosphoribosylamino)pyrimidine. Either of these compounds interacts with a water molecule and a hydrogen ion through a fused diaminohydroxyphosphoribosylaminopyrimidine deaminase / 5-amino-6-(5-phosphoribosylamino)uracil reductase resulting in an ammonium and 5-amino-6-(5-phospho-D-ribosylamino)uracil. This compound then interacts with a hydrogen ion through a NADPH dependent fused diaminohydroxyphosphoribosylaminopyrimidine deaminase / 5-amino-6-(5-phosphoribosylamino)uracil reductase resulting in the release of a NADP and a 5-amino-6-(5-phospho-D-ribitylamino)uracil. This compound then interacts with a water molecule through a 5-amino-6-(5-phospho-D-ribitylamino)uracil phosphatase resulting in a release of a phosphate, and a 5-amino-6-(D-ribitylamino)uracil. D-ribulose 5-phosphate interacts with a3,4-dihydroxy-2-butanone 4-phosphate synthase resulting in the release of formic acid, a hydrogen ion and 1-deoxy-L-glycero-tetrulose 4-phosphate. A 5-amino-6-(D-ribitylamino)uracil and 1-deoxy-L-glycero-tetrulose 4-phosphate interact through a 6,7-dimethyl-8-ribityllumazine synthase resulting in the release of 2 water molecules, a phosphate, a hydrogen ion and a 6,7-dimethyl-8-(1-D-ribityl)lumazine. The latter compound then interacts with a hydrogen ion through a riboflavin synthase resulting in the release of a riboflavin and a 5-amino-6-(d-ribitylamino)uracil. The riboflavin is then phosphorylated through an ATP dependent riboflavin kinase resulting in the release of a ADP, a hydrogen ion and a FLAVIN MONONUCLEOTIDE. The flavin mononucleotide interad with a hydrogen ion and an ATP through the riboflavin kinase resulting in the release of a pyrophosphate and Flavin Adenine dinucleotide. This compound is then exported into the periplasm through a FMN/FAD exporter.

## Proteins
Riboflavin biosynthesis protein ribD (ribD, P25539); Sulfite reductase [NADPH] flavoprotein alpha-component (cysJ, P38038); 5-amino-6-(5-phospho-D-ribitylamino)uracil phosphatase (yigB, P0ADP0); riboflavin synthase (ribC, P0AFU8); Sulfite reductase [NADPH] hemoprotein beta-component (cysI, P17846); NAD(P)H-flavin reductase (fre, P0AEN1); GTP cyclohydrolase 1 (folE, P0A6T5); Uncharacterized transporter yeeO (yeeO, P76352); Riboflavin synthase alpha chain (ribC, P0AFU8); Riboflavin biosynthesis protein ribF (ribF, P0AG40); 3,4-dihydroxy-2-butanone 4-phosphate synthase (ribB, P0A7J0)

## Metabolites
1-Deoxy-L-glycero-tetrulose 4-phosphate; 2,5-Diamino-6-(5'-phosphoribosylamino)-4-pyrimidineone; 2,5-Diamino-6-hydroxy-4-(5-phosphoribosylamino)pyrimidine; 3,4-Dihydroxy-2-butanone-4-P; 5-Amino-6-(5'-phosphoribitylamino)uracil; 5-Amino-6-(5'-phosphoribosylamino)uracil; 5-Amino-6-ribitylamino uracil; 6,7-Dimethyl-8-(1-D-ribityl)lumazine; Adenosine diphosphate; Adenosine triphosphate; Ammonium; D-Ribulose 5-phosphate; FAD; Flavin Mononucleotide; Formic acid; Guanosine triphosphate; Hydrogen Ion; NADP; NADPH; Phosphate; Pyrophosphate; Riboflavin; Riboflavin reduced; Water

## Steps
1. Transport: FAD [Cytosol] => FAD [Periplasmic Space]; transporter: Uncharacterized transporter yeeO (yeeO)
2. D-Ribulose 5-phosphate => Hydrogen Ion + 1-Deoxy-L-glycero-tetrulose 4-phosphate + Formic acid; enzyme: 3,4-dihydroxy-2-butanone 4-phosphate synthase (ribB); EC 4.1.99.12
3. Water + Guanosine triphosphate => 2,5-Diamino-6-hydroxy-4-(5-phosphoribosylamino)pyrimidine + Hydrogen Ion + Pyrophosphate + Formic acid; enzyme: GTP cyclohydrolase I (folE)
4. 2,5-Diamino-6-hydroxy-4-(5-phosphoribosylamino)pyrimidine + Water + Hydrogen Ion => Ammonium + 5-Amino-6-(5'-phosphoribosylamino)uracil; enzyme: fused diaminohydroxyphosphoribosylaminopyrimidine deaminase / 5-amino-6-(5-phosphoribosylamino)uracil reductase (ribD); EC 3.5.4.26
5. 5-Amino-6-(5'-phosphoribosylamino)uracil + Hydrogen Ion + NADPH => NADP + 5-Amino-6-(5'-phosphoribitylamino)uracil; enzyme: fused diaminohydroxyphosphoribosylaminopyrimidine deaminase / 5-amino-6-(5-phosphoribosylamino)uracil reductase (ribD)
6. Water + 5-Amino-6-(5'-phosphoribitylamino)uracil => Phosphate + 5-Amino-6-ribitylamino uracil; enzyme: 5-amino-6-(5-phospho-D-ribitylamino)uracil phosphatase (yigB); EC 3.1.3.-
7. 1-Deoxy-L-glycero-tetrulose 4-phosphate + 5-Amino-6-ribitylamino uracil => Water + Hydrogen Ion + Phosphate + 6,7-Dimethyl-8-(1-D-ribityl)lumazine; enzyme: 6,7-dimethyl-8-ribityllumazine synthase (ribC); EC 2.5.1.9
8. Hydrogen Ion + 6,7-Dimethyl-8-(1-D-ribityl)lumazine => Riboflavin + 5-Amino-6-ribitylamino uracil; enzyme: riboflavin synthase (ribC); EC 2.5.1.9
9. Riboflavin + Adenosine triphosphate => Adenosine diphosphate + Hydrogen Ion + Flavin Mononucleotide; enzyme: Riboflavin biosynthesis protein ribF (ribF); EC 2.7.1.26
10. Hydrogen Ion + Flavin Mononucleotide + Adenosine triphosphate => Pyrophosphate + FAD; enzyme: Riboflavin biosynthesis protein ribF (ribF)
11. Riboflavin + 2 Hydrogen Ion + NADPH => Riboflavin reduced + NADP; enzyme: NAD(P)H-flavin reductase (fre), sulfite reductase (cysI, cysJ); EC 1.16.1.3
12. 3,4-Dihydroxy-2-butanone-4-P + 5-Amino-6-ribitylamino uracil => 2 Water + 6,7-Dimethyl-8-(1-D-ribityl)lumazine + Phosphate; enzyme: riboflavin synthase (ribC)
13. 3 Water + Guanosine triphosphate => 2 Hydrogen Ion + 2,5-Diamino-6-(5'-phosphoribosylamino)-4-pyrimidineone + Pyrophosphate + Formic acid; enzyme: GTP cyclohydrolase I (folE)
14. Water + Hydrogen Ion + 2,5-Diamino-6-(5'-phosphoribosylamino)-4-pyrimidineone => Ammonium + 5-Amino-6-(5'-phosphoribosylamino)uracil; enzyme: fused diaminohydroxyphosphoribosylaminopyrimidine deaminase / 5-amino-6-(5-phosphoribosylamino)uracil reductase (ribD); EC 3.5.4.26

## References
PMID 10940330, PMID 24123841, PMID 1665332, PMID 8304099, PMID 9278503, PMID 1406588, PMID 16738553, PMID 2254268, PMID 1379743, PMID 1597419, PMID 1917833, PMID 1314093, PMID 9022701, PMID 9023191, PMID 9097039